Identification of a Potential Ovarian Cancer Stem Cell Gene Expression Profile from Advanced Stage Papillary Serous Ovarian Cancer
Identification of a Potential Ovarian Cancer Stem Cell Gene Expression Profile from Advanced Stage Papillary Serous Ovarian Cancer. Vinod Vathipadiekal, et al. PLoS One. 2012;7(1):e29079. PMC3260150, F2

(A) Gene ontology analysis of microarray data (P value<0.01): The pie diagram shows the biological functions of the differentially expressed genes among SP and MP cells. The gene signature was enriched for genes in gene ontology biological processes of apoptosis, cell cycle, cell proliferation, transport, signal transduction, transcription, translation, protein modification, metabolism and proteolysis. Other represents genes involved in defense response, vasculogenesis, blood coagulation, visual perception, ontogenesis, cell matrix adhesion, and initiation of primordial ovarian follicle growth. (B) Graphical representation of the literature derived facts about the biological pathways involved in SP cells. Pathway Studio 6.0 software was used to identify the activated pathways in SP cells. Solid symbols representing the genes (EGFR, TNFRSF6, BCL2L11, FOXO3A, RUNX1) as down regulated in SP cells, the open symbols represents the upregulated genes (EPHB4, EPHB2, PAWR, AKT1) and gray symbols are the genes whose expression did not change significantly between SP and MP cells. (C) The Notch signaling pathway: The figure shows the schematic of Notch signal transduction elements. The overexpressed proteins in SP cells (FPTG, ST3GAL6 and ADAM19) are shown in blue color. Post-translational modification of precursor Notch-protein includes cleavage by proteases and glycosylations in the trans-Golgi. Adherence of Notch extracellular domain (ECN) with Notch intracellular domain (ICN) results in mature Notch heterodimers and they are transferred to the cell membrane. Receptor interaction with the ligands of the DSL family (Delta, Serrate, Lag3) on neighboring cells is modulated by glycosylations of ECN. Successful interaction of extracellular ligand regions with EGF-like repeats of ECN lead to the proteolytic cleavages of Notch transmembrane domain by two sequential steps by ADAM proteases and presenilins with γ–secretase activity. The released Notch intracellular domain is translocated to the nuclease where it interacts with CSL1, replacing CSL repressors and forming a transcription complex with Mastermind-like factors and transcriptional coactivators. This transcriptional complex activates downstream target genes and may account for cancer stem cell survival, self-renewal and tumor maintenance in ovary.

Possible Homo sapiens genes, matched automatically to the figure's text: CFLAR, DAXX, BAD, ADAM19, ST3GAL6, FPGT
Possible Mus musculus genes, matched automatically to the figure's text: Cflar, Daxx, Bad, Adam19, St3gal6, Fpgt
